TPT1: innate immunity interactions
Curated in InnateDB. Organism: Homo sapiens.

ACTB interacts with TPT1 (physical association). anti bait coimmunoprecipitation, epithelial cell, cervical cancer cell line, PMID 27607350
APP interacts with TPT1 (physical association). protein array, PMID 21832049
CDK2 interacts with TPT1 (physical association). coimmunoprecipitation, embryonic stem cell line, PMID 21319273; affinity chromatography technology, PMID 21319273
Complex of 3 interactors (physical association). anti bait coimmunoprecipitation, epithelial cell, cervical cancer cell line, PMID 16730713
Complex of 7 interactors (physical association). anti bait coimmunoprecipitation, epithelial cell, cervical cancer cell line, PMID 27607350
HSPA9 interacts with TPT1 (physical association). anti bait coimmunoprecipitation, epithelial cell, cervical cancer cell line, PMID 27607350
IKBKG interacts with TPT1 (physical association). protein array, PMID 20098747
PRDX1 interacts with TPT1 (physical association). anti bait coimmunoprecipitation, epithelial cell, cervical cancer cell line, PMID 27607350
TPT1 interacts with EEF1A1 (physical association). anti bait coimmunoprecipitation, epithelial cell, cervical cancer cell line, PMID 14623968
TPT1 interacts with EEF1B2 (physical association). anti bait coimmunoprecipitation, epithelial cell, cervical cancer cell line, PMID 14623968
TPT1 interacts with EGR1 (physical association; TPT1 dna). chromatin immunoprecipitation array, monocyte, peripheral blood, PMID 19374776
TUBA1C interacts with TPT1 (physical association). anti bait coimmunoprecipitation, epithelial cell, cervical cancer cell line, PMID 27607350
XRCC6 interacts with TPT1 (physical association). anti bait coimmunoprecipitation, PMID 22451927; anti bait coimmunoprecipitation, epithelial cell, cervical cancer cell line, PMID 27607350
YBX1 interacts with TPT1 (physical association). anti bait coimmunoprecipitation, epithelial cell, cervical cancer cell line, PMID 27607350